MNXR197344: reaction in the MetaNetX namespace

Reaction: Melanin (MNXM1370163) = 5,6-dihydroxyindole-2-carboxylate (MNXM726107)
Not balanced or not checked.

The same reaction in each source database:
- BiGG TYRASE: Melanin c = 5,6-Dihydroxyindole-2-carboxylate
- VMH TYRASE: 5,6-dihydroxyindole-2-carboxylate => Melanin
